iKS1317 (BioModels BIOMD0000001087): Naphthalene degradation
Organism: an unnamed organism
1 reaction and 1 gene.
The model assigns no subsystems; reactions are grouped by the KEGG pathway of their KEGG reaction, so a group may be only a fragment of its pathway.

1. Salicylate 1-monooxygenase, EC 1.14.13.1
   2 H+ + Nicotinamide adenine dinucleotide - reduced + O2 + salicylate -> CATECHOL + CO2 + H2O + Nicotinamide adenine dinucleotide  (cytoplasm)
   Genes: SCE29.14c [SCO3245]
   Rhea 11007; KEGG R00818; MetaNetX MNXR106704